Pathway figure: Sphingolipid biosynthetic pathway in S
Paper: Rvs161p and Sphingolipids Are Required for Actin Repolarization following Salt Stress. Axelle Balguerie, et al. Eukaryot Cell. 2002 Dec;1(6):1021-1031. PMC138763, FIG. 1
Text mining of the figure suggests these Homo sapiens genes: ABCC8, GLI3, SPTLC1, SPTLC2, FEN1

Caption: Sphingolipid biosynthetic pathway in S. cerevisiae, adapted from Dickson and Lester () and Schneiter (). Genes are shown in capital italic letters. LCB1 encodes a subunit of the serine palmitoyl transferase, FEN1 and SUR4 encode the elongases and are partially redundant, SUR2 encodes a hydroxylase, SUR1 encodes a mannosyl transferase, and IPT1 encodes an inositol phosphotransferase. Abbreviations: CoA, coenzyme A; VLCFA, very long chain fatty acid; PI, phosphatidylinositol; DHS and PHS, sphingoid bases dihydrosphingosine and phytosphingosine, respectively. IPC, inositolphosphorylceramide; MIPC, mannosyl-inositolphosphorylceramide; and M(IP)2C, mannosyl-diinositolphosphorylceramide.
